Pathway figure: Close interactions between lncRNAs, lipid metabolism and ferroptosis in cancer
Paper: Close interactions between lncRNAs, lipid metabolism and ferroptosis in cancer. Jingjing Huang, et al. Int J Biol Sci. 2021;17(15):4493-4513. PMC8579446, F3
Automatic matches of the figure's words to Homo sapiens gene names (unchecked): H19, MT1DP, MALAT1, PVT1, ACSL4, LPCAT3, STEAP3, TF, MEG3, NEAT1, LINC00618, LOX, SLC7A11, SLC3A2, GPX4, LINC00336, UCA1, GABPB1-AS1, GAS5
Automatic matches of the figure's words to Mus musculus gene names (unchecked): H19, Malat1, Pvt1, Acsl4, Lpcat3, Steap3, Meg3, Neat1, Lox, Slc7a11, Slc3a2, Gpx4, Gas5

Caption: The metabolic pathway of lncRNAs regulating ferroptosis. Lipid peroxides play a key role in initiating ferroptosis. LncRNAs participate in the occurrence of ferroptosis in tumors by regulating related genes involved in lipid peroxide accumulation.
